Selective matrix metalloproteinase (MMP) inhibitors in cancer therapy.
Selective matrix metalloproteinase (MMP) inhibitors in cancer therapy. Stanley Zucker, et al. Cancer Biol Ther. ;8(24):2371-2373. PMC2829367, F1

Hypothetical function of mT1-mmP homodimer and heterodimer formation on proteolytic activity, cell migration and proliferation: The hemopexin (PeX) domain of mT1-mmP interacts with CD44 or an unknown protein (heterodimer) at the cell surface, which signals for cell migration through maPK, PI3K and rac pathways, possibly involving initial activation of receptor tyrosine kinases (rTK) and ras. maPK also signals to the nucleus leading to epithelial-mesenchymal transition (emT) by enhancing Twist-1 and Snail activation. enhanced activity of PI3K or Wnt signaling pathways leads to inhibition of GSK-3β, an important regulator for β-catenin and Snail. Inhibition of GSK-3β results in transcriptional downregulation of IκB, and hence enhances activity of nFκB and subsequent Snail expression. mT1-mmP also forms homodimers at the cell surface which is critically important for the enzymatic activity of mT1-mmP. Cleavage of cell-cell adherens junction molecule, e-cadherin by mT1-mmP leads to dissociation of the e-cadherin-β-catenin complex and results in β-catenin relocation. β-catenin relocation to nucleus serves as a transcription factor along with TCF to upregulate gene expression for cell proliferation. Positive and negative feedback loops involving mT1-mmP and e-cadherin maintain the aggressive character of emT cancer cells. mT1-mmP also cleaves prommP-2, most of extracellular matrix (eCm) components, growth factors, and cell surface receptors. Both proteolytic activity and non-proteolytic activity of mT1-mmP coordinate to promote cancer emT. other control mechanisms for mT1-mmP function in cells involve enzyme activation by furin in the trans Golgi network and an elaborate endocytic pathway (not shown).

Text mining of the figure suggests these Homo sapiens genes: CD44, CDH1, CTNNB1, GSK3B, TWIST1, LEF1, CCND1
